MNXR193458: reaction in the MetaNetX namespace

Reaction: aerobactin (MNXM1101938) + Fe(3+) (MNXM1370984) = iron(III)-aerobactin (MNXM1101939)
Not balanced or not checked.
Compounds:
- aerobactin (MNXM1101938; chebi:58396), C22H33N4O13, charge -3, SMILES CC(=O)N(O)CCCC[C@H](NC(=O)CC(O)(CC(=O)N[C@@H](CCCCN(O)C(C)=O)C(=O)[O-])C(=O)[O-])C(=O)[O-]
- Fe(3+) (MNXM1370984; chebi:29034), Fe, charge 3, SMILES [Fe+3]
- iron(III)-aerobactin (MNXM1101939; metacycM:CPD0-2234), C22H34FeN4O13, charge -3, SMILES CC1=O~[Fe-]2345~O=C(C)N(CCCC[C@@H](C(=O)[O-])NC(=O)CC(CC(=O)N[C@H](C(=O)[O-])CCCCN1O~2)(O~3)C(=O)O~4)O~5

The same reaction in each source database:
- MetaCyc RXN-21841: aerobactin + Fe3+ => iron(III)-aerobactin + 3 H+
